Possible Homo sapiens genes, matched automatically to the figure's text: CD4, CTLA4, CD28, CD80

Caption: T cell activation: for full activation, T cells require interaction between the antigen‐specific T cell receptor and the antigenic peptide presented in the context of self major histocompatibility complex (MHC) by the antigen‐presenting cell. A “costimulatory” second signal is then required, delivered by the interaction between cluster of differentiation (CD)28 on the T cell with CD80/86 on the antigen‐presenting cell. Later, the T cell expresses CTLA4, which has higher affinity for CD80/86, and delivers a down‐regulatory signal, thereby “switching off” the immune response when the pathogen is cleared. Fusion proteins based on the CTLA4 structure have been developed to block the costimulatory pathway, for use in autoimmunity and transplant rejection (fig 4).
Paper: Biologic therapies: what and when?. Sarah L Johnston. J Clin Pathol. 2007 Jan;60(1):8-17. PMC1860592, F2
Pathway figure: Biologic therapies: what and when?
